Pathway: L-leucine biosynthesis
Organism: Pseudomonas aeruginosa (strain ATCC 15692 / DSM 22644 / CIP 104116 / JCM 14847 / LMG 12228 / 1C / PRS 101 / PAO1)

Class: Amino-acid biosynthesis

Sub-pathway: L-leucine from 3-methyl-2-oxobutanoate
Step 1 of 4: 2-isopropylmalate synthase, gene leuA (PA3792), UniProt Q9HXK5, EC 2.3.3.13
  3-methyl-2-oxobutanoate + acetyl-CoA + H2O = (2S)-2-isopropylmalate + CoA + H(+) [RHEA:21524]
  Cofactors: Mg(2+)
  Location: Cytoplasm
  Function: Catalyzes the condensation of the acetyl group of acetyl-CoA with 3-methyl-2-oxobutanoate (2-ketoisovalerate) to form 3-carboxy-3-hydroxy-4-methylpentanoate (2-isopropylmalate).
  Evidence for the pathway: by sequence model
Step 2 of 4: 3-isopropylmalate dehydratase large subunit, gene leuC (PA3121), UniProt Q9HZA3, EC 4.2.1.33
  (2R,3S)-3-isopropylmalate = (2S)-2-isopropylmalate [RHEA:32287]
  Cofactors: [4Fe-4S] cluster
  Evidence for the pathway: by sequence model
Step 2 of 4: 3-isopropylmalate dehydratase small subunit, gene leuD (PA3120), UniProt Q9HZA4, EC 4.2.1.33
  (2R,3S)-3-isopropylmalate = (2S)-2-isopropylmalate [RHEA:32287]
  Evidence for the pathway: by sequence model
Step 3 of 4: 3-isopropylmalate dehydrogenase, gene leuB (PA3118), UniProt Q51375, EC 1.1.1.85
  (2R,3S)-3-isopropylmalate + NAD(+) = 4-methyl-2-oxopentanoate + CO2 + NADH [RHEA:32271]
  Cofactors: Mg(2+), Mn(2+)
  Location: Cytoplasm
Step 4 of 4: Branched-chain-amino-acid aminotransferase, gene ilvE (PA5013), UniProt O86428, EC 2.6.1.42
  L-leucine + 2-oxoglutarate = 4-methyl-2-oxopentanoate + L-glutamate [RHEA:18321]
  L-isoleucine + 2-oxoglutarate = (S)-3-methyl-2-oxopentanoate + L-glutamate [RHEA:24801]
  L-valine + 2-oxoglutarate = 3-methyl-2-oxobutanoate + L-glutamate [RHEA:24813]
  Cofactors: pyridoxal 5'-phosphate
